Reaction: NAD+ + Acetoin <-> NADH + H+ + Dimethylglyoxal (SABIO-RK)
KEGG Reaction: R02343
MetaNetX Reaction: MNXR147623
MetaCyc Reaction: ACETOINDEHYDROG-RXN

Cavia porcellus: L-xylulose reductase (EC 1.1.1.10), DCXR (Q920N9). Source: Molecular characterization of mammalian dicarbonyl/L-xylulose reductase and its localization in kidney (PMID 11882650).
  - Dimethylglyoxal + NADH => Acetoin + NAD+; tissue kidney; recombinant; pH 7, 25 °C; kcat 76 s^-1, kcat/Km(NADH) 1.1e+05 M^-1 s^-1, Km(NADH) 0.00069 M
Cupriavidus necator: aldehyde dehydrogenase (NAD+) (EC 1.2.1.3).
  - H+ + NADH + Dimethylglyoxal => NAD+ + Acetoin; rate law Michaelis-Menten; pH 5.8, 30 °C; concentration(unknown compound) 7e-05 to 0.0002 mg/ml, Km(Dimethylglyoxal) 0.00056 M
  - NADH + Dimethylglyoxal + H+ => NAD+ + Acetoin; rate law Michaelis-Menten; pH 5.8, 30 °C; concentration(unknown compound) 7e-05 to 0.0002 mg/ml, Km(NADH) 1.1e-05 M
  - Dimethylglyoxal + H+ + NADH => NAD+ + Acetoin; rate law Uncompetitive inhibition; pH 5.8, 30 °C; Ki(2-Mercaptoethanol) 7.8e-05 M, concentration(2-Mercaptoethanol) 3.5e-06 to 0.0005 M, concentration(NADH) 8e-05 M, concentration(unknown compound) 7e-05 to 0.0002 mg/ml, concentration(Dimethylglyoxal) 0.0001 to 0.003 M
  - Dimethylglyoxal + NADH + H+ => Acetoin + NAD+; rate law Uncompetitive inhibition; pH 5.8, 30 °C; concentration(unknown compound) 7e-05 to 0.0002 mg/ml, Ki(2-Mercaptoethanol) 8.5e-05 M, concentration(2-Mercaptoethanol) 3.5e-06 to 0.0005 M, concentration(Dimethylglyoxal) 0.003 M, concentration(NADH) 6e-06 to 8e-05 M
  - H+ + Dimethylglyoxal + NADH => Acetoin + NAD+; rate law Competitive product inhibition; pH 5.8, 30 °C; concentration(unknown compound) 0.0001 mg/ml, concentration(NAD+) 0 to 0.001 M, concentration(NADH) 0 to 3e-05 M, concentration(Dimethylglyoxal) 0.0005 M, Ki(NAD+) 0.00012 M
  - H+ + NADH + Dimethylglyoxal => Acetoin + NAD+; rate law Uncompetitive product inhibition; pH 5.8, 30 °C; concentration(unknown compound) 0.0001 mg/ml, concentration(Dimethylglyoxal) 0 to 0.0005 M, Ki(NAD+) 0.000385 M, concentration(NAD+) 0 to 0.001 M, concentration(NADH) 3e-05 M
Homo sapiens: L-xylulose reductase (EC 1.1.1.10), DCXR (Q7Z4W1). Source: Molecular characterization of mammalian dicarbonyl/L-xylulose reductase and its localization in kidney (PMID 11882650).
  - NADH + Dimethylglyoxal => Acetoin + NAD+; tissue kidney; recombinant; pH 7, 25 °C; kcat 3.8 s^-1, Km(NADH) 0.00017 M, kcat/Km(NADH) 2.2e+04 M^-1 s^-1
Mesocricetus auratus: L-xylulose reductase (EC 1.1.1.10), DCXR (Q91XV4). Source: Molecular characterization of mammalian dicarbonyl/L-xylulose reductase and its localization in kidney (PMID 11882650).
  - NADH + Dimethylglyoxal => Acetoin + NAD+; tissue kidney; recombinant; pH 7, 25 °C; kcat/Km(NADH) 2.33e+05 M^-1 s^-1, kcat 28 s^-1, Km(NADH) 0.00012 M
Mus musculus: L-xylulose reductase (EC 1.1.1.10), Dcxr (Q91X52). Source: Molecular characterization of mammalian dicarbonyl/L-xylulose reductase and its localization in kidney (PMID 11882650).
  - NADH + Dimethylglyoxal => NAD+ + Acetoin; tissue kidney; recombinant; pH 7, 25 °C; Km(NADH) 0.00022 M, kcat 41 s^-1, kcat/Km(NADH) 1.86e+05 M^-1 s^-1
Rattus norvegicus: L-xylulose reductase (EC 1.1.1.10), Dcxr (Q920P0). Source: Molecular characterization of mammalian dicarbonyl/L-xylulose reductase and its localization in kidney (PMID 11882650).
  - Dimethylglyoxal + NADH => Acetoin + NAD+; tissue kidney; recombinant; pH 7, 25 °C; Km(NADH) 0.00036 M, kcat 23 s^-1, kcat/Km(NADH) 6.4e+04 M^-1 s^-1
Rattus norvegicus: sepiapterin reductase (EC 1.1.1.153), Spr (P18297). Source: Carbonyl reductase activity of sepiapterin reductase from rat erythrocytes (PMID 3904835).
  - H+ + NADH + Dimethylglyoxal => Acetoin + NAD+; tissue erythrocyte; rate law Michaelis-Menten; pH 6.4, 25 °C; Vmax 0.000605 ± 1e-05 mol s^-1 g^-1, Km(Dimethylglyoxal) 0.00525 ± 0.00021 M, Vmax/Km(Dimethylglyoxal) 0.115 l g^-1 s^-1, concentration(NADH) 0.0003 M
  - NADH + Dimethylglyoxal + H+ => Acetoin + NAD+; tissue erythrocyte; rate law Michaelis-Menten; pH 6.4, 25 °C; Vmax 0.000605 ± 1e-05 mol s^-1 g^-1, Km(NADH) 0.0001719 ± 1.2e-05 M, concentration(Dimethylglyoxal) 0.01 M